Reaction catalysed:
- carbendazim + H2O = 2-aminobenzimidazole + methanol + CO2
Rhea reactions: carbendazim + H2O = 2-aminobenzimidazole + methanol + CO2 (RHEA:78411)

Swiss-Prot proteins (1 in 1 organisms):
- Nocardioides sp. (strain SG-4G): mheI (C8CP46)

This is EC 3.1.1.122, carbendazim hydrolysing esterase.
Class: Hydrolases (EC 3.-.-.-) > Acting on ester bonds (EC 3.1.-.-) > Carboxylic ester hydrolases (EC 3.1.1.-)
Comments:
- The enzyme, which is inducible in the soil bacterium Nocardioides sp. (strain SG-4G), catalyzes the degradation of the fungicide carbendazim.
- Following hydrolysis of the carbamate ester, the carbamate decarboxylates spontaneously.
